L-proline degradation into L-glutamate in Verticillium dahliae (strain VdLs.17 / ATCC MYA-4575 / FGSC 10137) (Verticillium wilt)

Class: Amino-acid degradation

Sub-pathway: L-glutamate from L-proline
Step 2 of 2: Delta-1-pyrroline-5-carboxylate dehydrogenase, mitochondrial, gene P5CDH, UniProt G2WYX6, EC 1.2.1.88
  L-glutamate 5-semialdehyde + NAD(+) + H2O = L-glutamate + NADH + 2 H(+) [RHEA:30235] PMID:39113834
  Location: Mitochondrion inner membrane
  Function: Catalyzes the irreversible conversion of delta-1-pyrroline-5-carboxylate (P5C), derived either from proline or ornithine, to glutamate. This is a necessary step in the pathway interconnecting the urea and tricarboxylic acid cycles (By similarity). Negatively regulates the pathogenicity of fungi and controls mycelia growth, melanin formation, conidia morphology and abiotic stress resistance (PubMed:39113834). Regulates the expression of infecting structure-related genes (PubMed:39113834).
  Evidence for the pathway: experimental (PMID:39113834)
